# PACSIN2
Type: protein
Organism: Homo sapiens
Identifier: Q9UNF0
Protein name: Protein kinase C and casein kinase substrate in neurons protein 2

Curated causal relations that act on it:
1. PRKACA (cAMP-dependent protein kinase catalytic subunit alpha) down-regulates the activity of PACSIN2 by phosphorylation at Ser313 (ADLNRTLsRREKKKA).
  Evidence (PMID 31801866; Homo sapiens, HEK-293 cell; done): PKCα phosphorylates PACSIN2 at serine 313 in the linker region and decreases its membrane binding and tubulation activities. Phosphorylation of PACSIN2 at S313 negatively regulated protein interaction between NS5A and core, which affected viral assembly